Text mining of the figure suggests these Homo sapiens genes: MCU, PLN, CAV2, CAV3, BCR, CD38, CP, CAV1

Caption: Pathview graph for the Kyoto Encyclopedia of Genes and Genomes term ‘calcium signaling pathway’ allows the visualization of the differentially expressed genes involved in this signaling pathway. Fold change values in the color bar are expressed in log2 scale. Corresponding gene names: ROC (CHRNA7), GPCR (BDKRB2), CaV2 (CACNA1B), RYR (RYR1), CAMK (CAMK2A), NOS (NOS2).
Paper: Ketamine-induced bladder dysfunction is associated with extracellular matrix accumulation and impairment of calcium signaling in a mouse model. Cheng-Huang Shen, et al. Mol Med Rep. 2019 Apr;19(4):2716-2728. PMC6423593, Figure 6
Pathway figure: Pathview graph for the Kyoto Encyclopedia of Genes and Genomes term ‘calcium signaling pathway’ allows the visualization of the differentially expressed genes involved in this signaling pathway
